# Inositol hexakisphosphate kinase 1 (Kinase, CG10082, UniProt Q8IRK4)

Organism: not recorded
EC: 2.7.-.-

## Reactions catalysed
Myo-inositol hexakisphosphate + Adenosine triphosphate => 5-Diphosphoinositol pentakisphosphate + Adenosine diphosphate